DTL: innate immunity interactions
Curated in InnateDB. Organism: Homo sapiens.

DTL interacts with CUL4A (physical association). affinity chromatography technology, PMID 17041588; affinity chromatography technology, PMID 21145461; affinity chromatography technology, PMID 23478441; affinity chromatography technology, PMID 23555860; anti tag coimmunoprecipitation, epithelial cell, embryonic kidney cell line, PMID 21145461